Organism: Escherichia coli K-12 MG1655
EC: 1.1.1.44
General function: Involved in oxidation-reduction process
Specific function: Catalyzes the oxidative decarboxylation of 6- phosphogluconate to ribulose 5-phosphate and CO(2), with concomitant reduction of NADP to NADPH

Reactions:
6-Phosphogluconic acid + NADP <=> D-Ribulose 5-phosphate + Carbon dioxide + NADPH + Hydrogen ion
gluconate 6-phosphate + NADP => NADPH + Carbon dioxide + D-Ribulose 5-phosphate

Metabolites:
6-Phosphogluconic acid; Carbon dioxide; D-Ribulose 5-phosphate; Hydrogen ion; NADP; NADPH

Gene Ontology:
Function: binding; catalytic activity; coenzyme binding; cofactor binding; NADP or NADPH binding; nucleotide binding; oxidoreductase activity; oxidoreductase activity, acting on CH-OH group of donors; oxidoreductase activity, acting on the CH-OH group of donors, NAD or NADP as acceptor; phosphogluconate dehydrogenase (decarboxylating) activity
Process: alcohol metabolic process; glucose catabolic process; glucose metabolic process; hexose metabolic process; metabolic process; monosaccharide metabolic process; oxidation reduction; pentose-phosphate shunt; small molecule metabolic process

References:
PMID 3275621, PMID 2050640, PMID 9278503, PMID 19686854, PMID 1938920, PMID 16738553, PMID 9097040, PMID 7677991, PMID 2464736, PMID 6329905

Protein: 6-phosphogluconate dehydrogenase, decarboxylating (gnd, b2029, UniProt P00350)